polr1a (ZFIN:ZDB-GENE-030131-5286)
Organism: Danio rerio
Type: Gene Ontology causal activity model

Annotated activities:
- polr1a acts causally upstream of or within neural crest cell development [PMID 25913037]
- polr1a acts causally upstream of or within embryonic viscerocranium morphogenesis [PMID 25913037]